Organism: Homo sapiens

Regulation collected from pathway and interaction resources:
hsa-miR-124-3p targets the mRNA of [this gene product] [miRTarBase; PMID 23313552, 23548312]
hsa-miR-96 targets the mRNA of [this gene product] [miRTarBase; PMID 23313552]

Intercellular roles and location: intracellular

Target: SYCP1
Identifier: Q15431
Protein name: Synaptonemal complex protein 1